Reaction class: C1z-C8y:C6a-*:C1z+C2x+O1a-C8y+C8x+O1a; C1z-C8y:X-*:C1z+C2x+O1a-C8y+C8x+O1a
KEGG reaction class RC01802 (atom-type changes at the reaction centre, the different atoms and the matched atoms)

Substrate-product pairs
Catechol / 2-Fluorocyclohexadiene-cis,cis-1,2-diol-1-carboxylate

Reactions
2-Fluorocyclohexadiene-cis,cis-1,2-diol-1-carboxylate <=> Catechol (R08122)

Pathways
Fluorobenzoate degradation (rn00364)
Metabolic pathways (rn01100)
Microbial metabolism in diverse environments (rn01120)
